Data on one enzyme class from the literature (BRENDA)
Reaction: alpha-D-glucose 1-phosphate + riboflavin = D-glucose + FMN

Natural substrates and products:
- may be involved in biosynthesis of phosphate compounds that are essential for bacterial growth; Escherichia coli [Katagiri 1959]
- alpha-D-glucose 1-phosphate + riboflavin -> alpha-D-glucose + FMN; Escherichia coli [Katagiri 1959]

Substrates and products:
- ATP, diphosphate, adenylate, glucose 6-phosphate, fructose 1,6-diphosphate, riboflavin ketoic acid and hydroxyethylisoalloxazine are no substrates; Escherichia coli [Katagiri 1959]
- beta-D-glucose 1-phosphate + riboflavin -> beta-D-glucose + FMN (about 50% of activity compared to alpha-glucose 1-phosphate); Escherichia coli [Katagiri 1959]
- D-glucose 1-phosphate + 6-methyl-9-(D-1'-ribityl)-isoalloxazine -> D-glucose + 6-methyl-9-(D-1'-ribityl)-isoalloxazine 5'-phosphate (93% of activity compared to riboflavin); Escherichia coli [Katagiri 1959]
- D-glucose 1-phosphate + araboflavin -> D-glucose + araboflavin 5'-phosphate (93% of activity compared to riboflavin); Escherichia coli [Katagiri 1959]
- D-glucose 1-phosphate + isoriboflavin -> D-glucose + isoriboflavin 5'-phosphate (73% of activity compared to riboflavin); Escherichia coli [Katagiri 1959]

Inhibitors (-):
- (NH4)2MoO4 (0.5%: 100% inhibition); Escherichia coli [Katagiri 1959]
- EDTA (2 mM: 3% inhibition); Escherichia coli [Katagiri 1959]
- fructose (0.2 M: 24% inhibition); Escherichia coli [Katagiri 1959]
- glucose (0.2 M: 84% inhibition); Escherichia coli [Katagiri 1959]
- KH2AsO4 (5 mM: 25% inhibition); Escherichia coli [Katagiri 1959]
- KHSO4 (5 mM: 13% inhibition, 50 mM: 100% inhibition); Escherichia coli [Katagiri 1959]
- maltose (0.2 M: 20% inhibition); Escherichia coli [Katagiri 1959]
- MgSO4 (0.1 mM: 7% inhibition); Escherichia coli [Katagiri 1959]
- NaF (25 mM, 100% inhibition); Escherichia coli [Katagiri 1959]

Specific activity:
- 0.12 µmol/min/mg (pH 5.4, 30°C); Escherichia coli [Katagiri 1959]

pH optimum:
- 5.3 (broad); Escherichia coli [Katagiri 1959]

pH range:
- 4-8 (75% of maximal activity at pH 4, 20% of maximal activity at pH 8); Escherichia coli [Katagiri 1959]

Temperature optimum:
- 30 °C (assay at); Escherichia coli [Katagiri 1959]

Storage:
- 0°C, 1 week, stable; Escherichia coli [Katagiri 1959]

Purification:
- partial; Escherichia coli [Katagiri 1959]

Enzyme: EC 2.7.1.42: riboflavin phosphotransferase.
Class: Transferases > Transferring phosphorus-containing groups > Phosphotransferases with an alcohol group as acceptor
Synonyms: G-1-P phosphotransferase, Glucose-1-phosphate phosphotransferase, phosphotransferase, riboflavin, riboflavine phosphotransferase
KEGG pathways: Riboflavin metabolism
Protein:
- neapolitanus, strain B-25; Escherichia coli [Katagiri 1959]

References:
[Katagiri 1959] Katagiri, H.; Yamada, H.; Imai, K. On the transphosphorylation reactions catalyzed by glucose-1-phosphate phosphotransferase of Escherichia coli (1959), J. Biochem., 46, 1119-1126.